GPBP1L1 (Homo sapiens): relations recorded in Comparative Toxicogenomics Database
Gene-to-gene relations here were derived automatically, often by joining two papers through a shared chemical. They need not mean that one gene acts on the other.

GPBP1L1 has its expression controlled by TP53 [PMID 19946333].
GPBP1L1 is affected by (-)-demecolcine [PMID 23649840]; FR900359 [PMID 37730182]; Vincristine [PMID 23649840]; aristolochic acid A [PMID 33212167]; atrazine [PMID 22378314]; benzo[a]pyrene [PMID 27901495]; benzo[a]pyrene diol epoxide I [PMID 19150397]; caffeine [PMID 35688186]; carbamazepine [PMID 25979313]; cobalt dichloride [PMID 19376846]; doxorubicin [PMID 29803840]; glycidyl methacrylate [PMID 36641056]; hydralazine [PMID 17183730]; methylmercury chloride [PMID 28001369]; urethane [PMID 28818685]; valproic acid [PMID 17183730, 23179753, 25979313].